# Butriptyline H1-Antihistamine Immune Response Action Pathway (SMP0175155, PW176842)

Organism: Homo sapiens
Category: Metabolite Pathway / Drug Action

## Summary
Butriptyline is an H1-antihistamine. H1-antihistamines interfere with the agonist action of histamine at the H1 receptor and are administered to attenuate inflammatory process in order to treat conditions such as allergic rhinitis, allergic conjunctivitis, and urticaria. H1-antihistamines act on H1 receptors in T-cells to inhibit the immune response, in blood vessels to constrict dilated blood vessels, and in smooth muscles of lungs and intestines to relax those muscles. H1-antihistamines interfere with the agonist action of histamine at the H1 receptor and are administered to attenuate inflammatory process in order to treat conditions such as allergic rhinitis, allergic conjunctivitis, and urticaria. Reducing the activity of the NF-κB immune response transcription factor through the phospholipase C and the phosphatidylinositol (PIP2) signalling pathways also decreases antigen presentation and the expression of pro-inflammatory cytokines, cell adhesion molecules, and chemotactic factors. Furthermore, lowering calcium ion concentration leads to increased mast cell stability which reduces further histamine release. First-generation antihistamines readily cross the blood-brain barrier and cause sedation and other adverse central nervous system (CNS) effects (e.g. nervousness and insomnia). Second-generation antihistamines are more selective for H1-receptors of the peripheral nervous system (PNS) and do not cross the blood-brain barrier. Consequently, these newer drugs elicit fewer adverse drug reactions.

## Proteins
Nuclear factor NF-kappa-B p105 subunit (NFKB1, P19838); Inositol 1,4,5-trisphosphate receptor type 1 (ITPR1, Q14643); Protein kinase C alpha type (PRKCA, P17252); Voltage-dependent P/Q-type calcium channel subunit alpha-1A (CACNA1A, O00555); Voltage-dependent L-type calcium channel subunit beta-1 (CACNB1, Q02641); Voltage-dependent calcium channel subunit alpha-2/delta-2 (CACNA2D2, Q9NY47); Histamine H1 receptor (HRH1, P35367); Phospholipase

## Genes in the diagram
PRKCB, GNAQ, PLCB1

## Compounds and other labels in the diagram
Antigen; Calcium; diacylglycerol; Histamine; Inhibition; Inositol 1,4,5-trisphosphate; Phosphatidylinositol 4,5-bisphosphate; Protein

## References
PMID 22035879, PMID 7913608, PMID 2174351, PMID 31869110, PMID 29126136, PMID 11118617, PMID 10760467, PMID 9628581, PMID 7945203, PMID 7852357, PMID 7500840, PMID 11176968, PMID 10049321, PMID 8898206, PMID 1385409, PMID 1309651, PMID 7916667, PMID 9880589, PMID 10766861